Reaction catalysed:
- S-adenosyl-L-homocysteine + H2O = L-homocysteine + adenosine
Rhea reactions: S-adenosyl-L-homocysteine + H2O = L-homocysteine + adenosine (RHEA:21708)
Cofactors recorded on its proteins: NAD(+) (240)
Pathways recorded on its proteins:
- Amino-acid biosynthesis; L-homocysteine biosynthesis; L-homocysteine from S-adenosyl-L-homocysteine (240)

Swiss-Prot proteins (240 in 237 organisms):
- Acidovorax ebreus (strain TPSY) (Diaphorobacter sp. (strain TPSY)): ahcY (B9MD45)
- Acidovorax sp. (strain JS42): ahcY (A1W3P0)
- Acinetobacter baylyi (strain ATCC 33305 / BD413 / ADP1): ahcY (Q6FA43)
- Aeropyrum pernix (strain ATCC 700893 / DSM 11879 / JCM 9820 / NBRC 100138 / K1): ahcY (Q9YEF2)
- Agrobacterium fabrum (strain C58 / ATCC 33970) (Agrobacterium tumefaciens (strain C58)): ahcY (Q8UJ99)
- Anopheles gambiae (African malaria mosquito): Ahcy13 (O76757)
- Aquifex aeolicus (strain VF5): ahcY (O67240)
- Arabidopsis thaliana (Mouse-ear cress): SAHH1 (O23255), SAHH2 (Q9LK36)
- Archaeoglobus fulgidus (strain ATCC 49558 / DSM 4304 / JCM 9628 / NBRC 100126 / VC-16): ahcY (O28279)
- Aromatoleum aromaticum (strain DSM 19018 / LMG 30748 / EbN1) (Azoarcus sp. (strain EbN1)): ahcY (Q5P6B7)
- Bacteroides fragilis (strain YCH46): ahcY (Q64MT2)
- Bacteroides thetaiotaomicron (strain ATCC 29148 / DSM 2079 / JCM 5827 / CCUG 10774 / NCTC 10582 / VPI-5482 / E50): ahcY (Q8A407)
- Bartonella henselae (strain ATCC 49882 / DSM 28221 / CCUG 30454 / Houston 1) (Rochalimaea henselae): ahcY (Q6G584)
- Bartonella quintana (strain Toulouse) (Rochalimaea quintana): ahcY (Q6G1D6)
- Bartonella tribocorum (strain DSM 28219 / CCUG 45778 / CIP 105476 / IBS 506): ahcY (A9IL83)
- Bdellovibrio bacteriovorus (strain ATCC 15356 / DSM 50701 / NCIMB 9529 / HD100): ahcY (Q6MNC0)
- Bordetella bronchiseptica (strain ATCC BAA-588 / NCTC 13252 / RB50) (Alcaligenes bronchisepticus): ahcY (Q7WQX5)
- Bordetella parapertussis (strain 12822 / ATCC BAA-587 / NCTC 13253): ahcY (Q7W1Z7)
- Bordetella pertussis (strain Tohama I / ATCC BAA-589 / NCTC 13251): ahcY (Q7VUL8)
- Bordetella petrii (strain ATCC BAA-461 / DSM 12804 / CCUG 43448 / CIP 107267 / Se-1111R): ahcY (A9IGY5)
- Bos taurus (Bovine): AHCY (Q3MHL4)
- Bradyrhizobium diazoefficiens (strain JCM 10833 / BCRC 13528 / IAM 13628 / NBRC 14792 / USDA 110): ahcY (Q89HP6)
- Bradyrhizobium elkanii: ahcY (A0A087WNH6)
- Bradyrhizobium sp. (strain BTAi1 / ATCC BAA-1182): ahcY (A5ENA7)
- Brucella abortus (strain 2308): ahcY (Q2YQX8)
- Brucella abortus (strain S19): ahcY (B2S994)
- Brucella abortus biovar 1 (strain 9-941): ahcY (Q57AG3)
- Brucella anthropi (strain ATCC 49188 / DSM 6882 / CCUG 24695 / JCM 21032 / LMG 3331 / NBRC 15819 / NCTC 12168 / Alc 37) (Ochrobactrum anthropi): ahcY (A6WX40)
- Brucella canis (strain ATCC 23365 / NCTC 10854 / RM-666): ahcY (A9M9T1)
- Brucella melitensis biotype 1 (strain ATCC 23456 / CCUG 17765 / NCTC 10094 / 16M): ahcY (Q8YE49)
- Brucella melitensis biotype 2 (strain ATCC 23457): ahcY (C0RFY3)
- Brucella ovis (strain ATCC 25840 / 63/290 / NCTC 10512): ahcY (A5VT52)
- Brucella suis (strain ATCC 23445 / NCTC 10510): ahcY (B0CJJ7)
- Brucella suis biovar 1 (strain 1330): ahcY (Q8FXZ7)
- Burkholderia mallei (strain ATCC 23344): ahcY (Q62G22)
- Burkholderia mallei (strain NCTC 10229): ahcY (A2S6W2)
- Burkholderia mallei (strain NCTC 10247): ahcY (A3MQW7)
- Burkholderia mallei (strain SAVP1): ahcY (A1V8Z2)
- Burkholderia pseudomallei (strain 1106a): ahcY (A3P0L8)
- Burkholderia pseudomallei (strain 1710b): ahcY (Q3JY79)
- Burkholderia pseudomallei (strain 668): ahcY (A3NER1)
- Burkholderia pseudomallei (strain K96243): ahcY (Q63PT2)
- Burkholderia thailandensis (strain ATCC 700388 / DSM 13276 / CCUG 48851 / CIP 106301 / E264): ahcY (Q2STU0)
- Caenorhabditis elegans: ahcy-1 (P27604)
- Candida albicans (strain SC5314 / ATCC MYA-2876) (Yeast): SAH1 (P83783)
- Catharanthus roseus (Madagascar periwinkle) (Vinca rosea): SAHH (P35007)
- Caulobacter vibrioides (strain ATCC 19089 / CIP 103742 / CB 15) (Caulobacter crescentus): ahcY (Q9ABH0)
- Cereibacter sphaeroides (Rhodobacter sphaeroides): ahcY (O50562)
- Chelativorans sp. (strain BNC1): ahcY (Q11CD0)
- Chlorobaculum parvum (strain DSM 263 / NCIMB 8327) (Chlorobium vibrioforme subsp. thiosulfatophilum): ahcY (B3QMF5)
- Chlorobaculum tepidum (strain ATCC 49652 / DSM 12025 / NBRC 103806 / TLS) (Chlorobium tepidum): ahcY (Q8KEG8)
- Chlorobium chlorochromatii (strain CaD3): ahcY (Q3AQC2)
- Chlorobium limicola (strain DSM 245 / NBRC 103803 / 6330): ahcY (B3EDY3)
- Chlorobium luteolum (strain DSM 273 / BCRC 81028 / 2530) (Pelodictyon luteolum): ahcY (Q3B532)
- Chlorobium phaeobacteroides (strain DSM 266 / SMG 266 / 2430): ahcY (A1BEZ2)
- Chlorobium phaeovibrioides (strain DSM 265 / 1930) (Prosthecochloris vibrioformis (strain DSM 265)): ahcY (A4SF77)
- Christiangramia forsetii (strain DSM 17595 / CGMCC 1.15422 / KT0803) (Gramella forsetii): ahcY (A0M5W6)
- Chromobacterium violaceum (strain ATCC 12472 / DSM 30191 / JCM 1249 / CCUG 213 / NBRC 12614 / NCIMB 9131 / NCTC 9757 / MK): ahcY (Q7NZF7)
- Corynebacterium diphtheriae (strain ATCC 700971 / NCTC 13129 / Biotype gravis): ahcY (P61456)
- Corynebacterium efficiens (strain DSM 44549 / YS-314 / AJ 12310 / JCM 11189 / NBRC 100395): ahcY (Q8FRJ4)
- Corynebacterium glutamicum (strain ATCC 13032 / DSM 20300 / JCM 1318 / BCRC 11384 / CCUG 27702 / LMG 3730 / NBRC 12168 / NCIMB 10025 / NRRL B-2784 / 534): ahcY (Q8NSC4)
- Corynebacterium glutamicum (strain R): ahcY (A4QC87)
- Coxiella burnetii (strain CbuG_Q212) (Coxiella burnetii (strain Q212)): ahcY (B6J3R0)
- Coxiella burnetii (strain CbuK_Q154) (Coxiella burnetii (strain Q154)): ahcY (B6J6H1)
- Coxiella burnetii (strain Dugway 5J108-111): ahcY (A9KD88)
- Coxiella burnetii (strain RSA 493 / Nine Mile phase I): ahcY (Q83A77)
- Cupriavidus metallidurans (strain ATCC 43123 / DSM 2839 / NBRC 102507 / CH34) (Ralstonia metallidurans): ahcY (Q1LS20)
- Cupriavidus necator (strain ATCC 17699 / DSM 428 / KCTC 22496 / NCIMB 10442 / H16 / Stanier 337) (Ralstonia eutropha): ahcY (Q0KF25)
- Cupriavidus pinatubonensis (strain JMP 134 / LMG 1197) (Cupriavidus necator (strain JMP 134)): ahcY (Q476T8)
- Cupriavidus taiwanensis (strain DSM 17343 / BCRC 17206 / CCUG 44338 / CIP 107171 / LMG 19424 / R1) (Ralstonia taiwanensis (strain LMG 19424)): ahcY (B2AGG2)
- Delftia acidovorans (strain DSM 14801 / SPH-1): ahcY (A9C184)
- Dictyostelium discoideum (Social amoeba): sahA (P10819)
- Drosophila melanogaster (Fruit fly): Ahcy (Q27580)
- Ectopseudomonas mendocina (strain ymp) (Pseudomonas mendocina): ahcY (A4XPF3)
- Flavobacterium johnsoniae (strain ATCC 17061 / DSM 2064 / JCM 8514 / BCRC 14874 / CCUG 350202 / NBRC 14942 / NCIMB 11054 / UW101) (Cytophaga johnsonae): ahcY (A5FJK3)
- Flavobacterium psychrophilum (strain ATCC 49511 / DSM 21280 / CIP 103535 / JIP02/86): ahcY (A6GW32)
- Geobacter sulfurreducens (strain ATCC 51573 / DSM 12127 / PCA): ahcY (P61617)
- Gloeobacter violaceus (strain ATCC 29082 / PCC 7421): ahcY (Q7NGI6)
- Gloeothece citriformis (strain PCC 7424) (Cyanothece sp. (strain PCC 7424)): ahcY (B7K8X6)
- Granulibacter bethesdensis (strain ATCC BAA-1260 / CGDNIH1): ahcY (Q0BW40)
- Hahella chejuensis (strain KCTC 2396): ahcY (Q2SLT4)
- Halobacterium salinarum (strain ATCC 29341 / DSM 671 / R1): ahcY (B0R7F2)
- Halobacterium salinarum (strain ATCC 700922 / JCM 11081 / NRC-1) (Halobacterium halobium): ahcY (Q9HN50)
- Haloquadratum walsbyi (strain DSM 16790 / HBSQ001): ahcY (Q18EV6)
- Haloquadratum walsbyi (strain DSM 16854 / JCM 12705 / C23): ahcY (G0LFB0)
- Halorhodospira halophila (strain DSM 244 / SL1) (Ectothiorhodospira halophila (strain DSM 244 / SL1)): ahcY (A1WXM7)
- Herminiimonas arsenicoxydans: ahcY (A4G975)
- Homo sapiens (Human): AHCY (P23526)
- Hyphomonas neptunium (strain ATCC 15444): ahcY (Q0C427)
- Janthinobacterium sp. (strain Marseille) (Minibacterium massiliensis): ahcY (A6T2Y9)
- Leishmania donovani: P36889
- Leptospira borgpetersenii serovar Hardjo-bovis (strain JB197): ahcY (Q04NN6)
- Leptospira borgpetersenii serovar Hardjo-bovis (strain L550): ahcY (Q04WX0)
- Leptospira interrogans serogroup Icterohaemorrhagiae serovar Lai (strain 56601): ahcY (Q8EXV1)
- Leptospira interrogans serogroup Icterohaemorrhagiae serovar copenhageni (strain Fiocruz L1-130): ahcY (Q75FU8)
- Leptothrix cholodnii (strain ATCC 51168 / LMG 8142 / SP-6) (Leptothrix discophora (strain SP-6)): ahcY (B1Y647)
- Lupinus luteus (European yellow lupine): SAHH (Q9SP37)
- Macaca fascicularis (Crab-eating macaque) (Cynomolgus monkey): AHCY (Q4R596)
- Maricaulis maris (strain MCS10) (Caulobacter maris): ahcY (Q0ALW1)
- Maridesulfovibrio salexigens (strain ATCC 14822 / DSM 2638 / NCIMB 8403 / VKM B-1763) (Desulfovibrio salexigens): ahcY (C6C1F4)
- Medicago sativa (Alfalfa): SAHH (P50246)
- Mesembryanthemum crystallinum (Common ice plant) (Cryophytum crystallinum): SAHH (P93253)
- Mesorhizobium japonicum (strain LMG 29417 / CECT 9101 / MAFF 303099) (Mesorhizobium loti (strain MAFF 303099)): ahcY (Q98CM3)
- Methylibium petroleiphilum (strain ATCC BAA-1232 / LMG 22953 / PM1): ahcY (A2SL00)
- Methylobacterium nodulans (strain LMG 21967 / CNCM I-2342 / ORS 2060): ahcY (B8IPU4)
- Methylobacterium sp. (strain 4-46): ahcY (B0UM37)
- Methylococcus capsulatus (strain ATCC 33009 / NCIMB 11132 / Bath): ahcY (Q60CG8)
- Methylorubrum extorquens (strain CM4 / NCIMB 13688) (Methylobacterium extorquens): ahcY (B7KSJ4)
- Methylorubrum extorquens (strain PA1) (Methylobacterium extorquens): ahcY (A9VYP7)
- Methylorubrum populi (strain ATCC BAA-705 / NCIMB 13946 / BJ001) (Methylobacterium populi): ahcY (B1ZLX0)
- Mus musculus (Mouse): Ahcy (P50247)
- Mycobacterium bovis (strain ATCC BAA-935 / AF2122/97): ahcY (Q7TWW7)
- Mycobacterium bovis (strain BCG / Pasteur 1173P2): ahcY (A1KNQ0)
- Mycobacterium bovis (strain BCG / Tokyo 172 / ATCC 35737 / TMC 1019): ahcY (C1AH22)
- Mycobacterium leprae (strain Br4923): ahcY (B8ZQE9)
- Mycobacterium leprae (strain TN): ahcY (Q9CCJ4)
- Mycobacterium marinum (strain ATCC BAA-535 / M): ahcY (B2HEP6)
- Mycobacterium sp. (strain JLS): ahcY (A3PW97)
- Mycobacterium sp. (strain KMS): ahcY (A1UCK8)
- Mycobacterium sp. (strain MCS): ahcY (Q1BCD6)
- Mycobacterium tuberculosis (strain ATCC 25177 / H37Ra): ahcY (A5U7S2)
- Mycobacterium tuberculosis (strain ATCC 25618 / H37Rv): ahcY (P9WGV3)
- Mycobacterium tuberculosis (strain CDC 1551 / Oshkosh): ahcY (P9WGV2)
- Mycobacterium ulcerans (strain Agy99): ahcY (A0PRF5)
- Mycolicibacterium paratuberculosis (strain ATCC BAA-968 / K-10) (Mycobacterium paratuberculosis): ahcY (Q73UK6)
- Mycolicibacterium smegmatis (strain ATCC 700084 / mc(2)155) (Mycobacterium smegmatis): ahcY (A4ZHR8)
- Myxococcus xanthus (strain DK1622): ahcY (Q1CY84)
- Nicotiana sylvestris (Wood tobacco) (South American tobacco): SAHH (P68172)
- Nicotiana tabacum (Common tobacco): SAHH (P68173)
- Nitratidesulfovibrio vulgaris (strain ATCC 29579 / DSM 644 / CCUG 34227 / NCIMB 8303 / VKM B-1760 / Hildenborough) (Desulfovibrio vulgaris): ahcY (Q72EH1)
- Nitratidesulfovibrio vulgaris (strain DP4) (Desulfovibrio vulgaris): ahcY (A1VFZ7)
- Nitratidesulfovibrio vulgaris (strain DSM 19637 / Miyazaki F) (Desulfovibrio vulgaris): ahcY (B8DR41)
- Nitrosomonas europaea (strain ATCC 19718 / CIP 103999 / KCTC 2705 / NBRC 14298): ahcY (Q82WL1)
- Nitrosomonas eutropha (strain DSM 101675 / C91 / Nm57): ahcY (Q0AEV8)
- Nocardia farcinica (strain IFM 10152): ahcY (Q5YQS7)
- Nostoc sp. (strain PCC 7120 / SAG 25.82 / UTEX 2576): ahcY (Q8YX05)
- Novosphingobium aromaticivorans (strain ATCC 700278 / DSM 12444 / CCUG 56034 / CIP 105152 / NBRC 16084 / F199): ahcY (Q2G6T1)
- Oleidesulfovibrio alaskensis (strain ATCC BAA-1058 / DSM 17464 / G20) (Desulfovibrio alaskensis): ahcY (Q30WL8)
- Paraburkholderia phymatum (strain DSM 17167 / CIP 108236 / LMG 21445 / STM815) (Burkholderia phymatum): ahcY (B2JIP4)
- Paraburkholderia phytofirmans (strain DSM 17436 / LMG 22146 / PsJN) (Burkholderia phytofirmans): ahcY (B2T6X2)
- Paraburkholderia xenovorans (strain LB400): ahcY (Q13T36)
- Paracidovorax citrulli (strain AAC00-1) (Acidovorax citrulli): ahcY (A1TUG3)
- Parasynechococcus marenigrum (strain WH8102): ahcY (Q7U9Y3)
- Pelodictyon phaeoclathratiforme (strain DSM 5477 / BU-1): ahcY (B4SD43)
- Petroselinum crispum (Parsley) (Petroselinum hortense): SAHH (Q01781)
- Phalaenopsis sp. (Moth orchid): SAHH (P50249)
- Plasmodium chabaudi chabaudi: PC000295.02.0 (Q4XZZ5)
- Plasmodium falciparum (isolate 3D7): PFE1050w (P50250)
- Plasmodium yoelii yoelii: PY02893 (Q7RKK8)
- Pneumocystis carinii: SAHH (Q12663)
- Polynucleobacter asymbioticus (strain DSM 18221 / CIP 109841 / QLW-P1DMWA-1) (Polynucleobacter necessarius subsp. asymbioticus): ahcY (A4T0E9)
- Polynucleobacter necessarius subsp. necessarius (strain STIR1): ahcY (B1XSH8)
- Populus euphratica (Euphrates poplar): P84533, P84532
- Prochlorococcus marinus (strain MIT 9211): ahcY (A9BD69)
- Prochlorococcus marinus (strain MIT 9215): ahcY (A8G7D1)
- Prochlorococcus marinus (strain MIT 9301): ahcY (A3PFB5)
- Prochlorococcus marinus (strain MIT 9303): ahcY (A2C620)
- Prochlorococcus marinus (strain MIT 9312): ahcY (Q318B6)
- Prochlorococcus marinus (strain MIT 9313): ahcY (Q7V926)
- Prochlorococcus marinus (strain SARG / CCMP1375 / SS120): ahcY (Q7V9P3)
- Prochlorococcus marinus subsp. pastoris (strain CCMP1986 / NIES-2087 / MED4): ahcY (Q7UZN3)
- Pseudomonas aeruginosa (strain ATCC 15692 / DSM 22644 / CIP 104116 / JCM 14847 / LMG 12228 / 1C / PRS 101 / PAO1): ahcY (Q9I685)
- Pseudomonas aeruginosa (strain LESB58): ahcY (B7V419)
- Pseudomonas aeruginosa (strain UCBPP-PA14): ahcY (Q02TY0)
- Pseudomonas entomophila (strain DSM 28517 / CCUG 61470 / CECT 7985 / L48): ahcY (Q1I3W5)
- Pseudomonas fluorescens (strain ATCC BAA-477 / NRRL B-23932 / Pf-5): ahcY (Q4K4H7)
- Pseudomonas fluorescens (strain Pf0-1): ahcY (Q3K5D7)
- Pseudomonas fluorescens (strain SBW25): ahcY (C3K3G6)
- Pseudomonas putida (strain ATCC 700007 / DSM 6899 / JCM 31910 / BCRC 17059 / LMG 24140 / F1): ahcY (A5WA09)
- Pseudomonas putida (strain GB-1): ahcY (B0KM00)
- Pseudomonas putida (strain W619): ahcY (B1J2Y8)
- Pseudomonas savastanoi pv. phaseolicola (strain 1448A / Race 6) (Pseudomonas syringae pv. phaseolicola (strain 1448A / Race 6)): ahcY (Q48PB5)
- Pseudomonas syringae pv. syringae (strain B728a): ahcY (Q4ZZ92)
- Pseudomonas syringae pv. tomato (strain ATCC BAA-871 / DC3000): ahcY (Q87V73)
- Pyrobaculum aerophilum (strain ATCC 51768 / DSM 7523 / JCM 9630 / CIP 104966 / NBRC 100827 / IM2): ahcY (Q8ZTQ7)
- Pyrococcus abyssi (strain GE5 / Orsay): ahcY (Q9UYK5)
- Pyrococcus furiosus (strain ATCC 43587 / DSM 3638 / JCM 8422 / Vc1): ahcY (P50251)
- Pyrococcus horikoshii (strain ATCC 700860 / DSM 12428 / JCM 9974 / NBRC 100139 / OT-3): ahcY (O58275)
- Ralstonia nicotianae (strain ATCC BAA-1114 / GMI1000) (Ralstonia solanacearum): ahcY (Q8Y387)
- Ralstonia pickettii (strain 12J): ahcY (B2U774)
- Rattus norvegicus (Rat): Ahcy (P10760)
- Rhizobium etli (strain ATCC 51251 / DSM 11541 / JCM 21823 / NBRC 15573 / CFN 42): ahcY (Q2KE72)
- Rhizobium etli (strain CIAT 652): ahcY (B3PVW2)
- Rhizobium johnstonii (strain DSM 114642 / LMG 32736 / 3841) (Rhizobium leguminosarum bv. viciae): ahcY (Q1MNC6)
- Rhizobium leguminosarum bv. trifolii (strain WSM2304): ahcY (B5ZV80)
- Rhizobium meliloti (strain 1021) (Ensifer meliloti) (Sinorhizobium meliloti): ahcY (Q92TC1)
- Rhizobium rhizogenes (strain K84 / ATCC BAA-868) (Agrobacterium radiobacter): ahcY (B9JG53)
- Rhodobacter capsulatus (strain ATCC BAA-309 / NBRC 16581 / SB1003): ahcY (P28183)
- Rhodopirellula baltica (strain DSM 10527 / NCIMB 13988 / SH1): ahcY (Q7TTZ5)
- Rhodopseudomonas palustris (strain ATCC BAA-98 / CGA009): ahcY (Q6N2N5)
- Rhodopseudomonas palustris (strain BisB5): ahcY (Q13AQ5)
- Rhodopseudomonas palustris (strain HaA2): ahcY (Q2IZR1)
- Rhodopseudomonas palustris (strain TIE-1): ahcY (B3QJT3)
- Roseobacter denitrificans (strain ATCC 33942 / OCh 114) (Erythrobacter sp. (strain OCh 114)) (Roseobacter denitrificans): ahcY (Q9ZNA5)
- Saccharolobus solfataricus (strain ATCC 35092 / DSM 1617 / JCM 11322 / P2) (Sulfolobus solfataricus): ahcY (P50252)
- Saccharomyces cerevisiae (strain ATCC 204508 / S288c) (Baker's yeast): SAH1 (P39954)
- Schizosaccharomyces pombe (strain 972 / ATCC 24843) (Fission yeast): pi047 (O13639)
- Sinorhizobium medicae (strain WSM419) (Ensifer medicae): ahcY (A6UEJ1)
- Solanum lycopersicum (Tomato) (Lycopersicon esculentum): SAHH (Q9SWF5)
- Solibacter usitatus (strain Ellin6076): ahcY (Q01VU1)
- Sphingopyxis alaskensis (strain DSM 13593 / LMG 18877 / RB2256) (Sphingomonas alaskensis): ahcY (Q1GWT5)
- Streptomyces argillaceus: ahcY (Q936D6)
- Streptomyces atroolivaceus: ahcY (Q8GGL7)
- Streptomyces avermitilis (strain ATCC 31267 / DSM 46492 / JCM 5070 / NBRC 14893 / NCIMB 12804 / NRRL 8165 / MA-4680): ahcY (Q82DC9)
- Streptomyces coelicolor (strain ATCC BAA-471 / A3(2) / M145): ahcY (Q9KZM1)
- Streptomyces fradiae (Streptomyces roseoflavus): ahcY (P26799)
- Streptomyces griseus subsp. griseus (strain JCM 4626 / CBS 651.72 / NBRC 13350 / KCC S-0626 / ISP 5235): ahcY (B1VUW6)
- Stutzerimonas stutzeri (strain A1501) (Pseudomonas stutzeri): ahcY (A4VRF7)
- Sulfolobus acidocaldarius (strain ATCC 33909 / DSM 639 / JCM 8929 / NBRC 15157 / NCIMB 11770): ahcY (Q4JAZ7)
- Sulfurisphaera tokodaii (strain DSM 16993 / JCM 10545 / NBRC 100140 / 7) (Sulfolobus tokodaii): ahcY (Q975T0)
- Sus scrofa (Pig): AHCY (Q710C4)
- Synechococcus sp. (strain CC9311): ahcY (Q0IDX7)
- Synechococcus sp. (strain CC9605): ahcY (Q3ANF4)
- Synechococcus sp. (strain CC9902): ahcY (Q3B0K7)
- Synechococcus sp. (strain WH7803): ahcY (A5GI30)
- Synechocystis sp. (strain ATCC 27184 / PCC 6803 / Kazusa): ahcY (P74008)
- Syntrophotalea carbinolica (strain DSM 2380 / NBRC 103641 / GraBd1) (Pelobacter carbinolicus): ahcY (Q3A392)
- Thermococcus kodakarensis (strain ATCC BAA-918 / JCM 12380 / KOD1) (Pyrococcus kodakaraensis (strain KOD1)): ahcY (Q5JED2)
- Thermoplasma acidophilum (strain ATCC 25905 / DSM 1728 / JCM 9062 / NBRC 15155 / AMRC-C165): ahcY (Q9HKX4)
- Thermoplasma volcanium (strain ATCC 51530 / DSM 4299 / JCM 9571 / NBRC 15438 / GSS1): ahcY (Q979Z4)
- Thermosynechococcus vestitus (strain NIES-2133 / IAM M-273 / BP-1): ahcY (Q8DGC8)
- Thermotoga maritima (strain ATCC 43589 / DSM 3109 / JCM 10099 / NBRC 100826 / MSB8): ahcY (O51933)
- Trichomonas vaginalis: P51540
- Triticum aestivum (Wheat): SAHH (P32112)
- Variovorax paradoxus (strain S110): ahcY (C5CM29)
- Xanthomonas campestris pv. campestris (strain 8004): ahcY (Q4UQZ8)
- Xanthomonas campestris pv. campestris (strain ATCC 33913 / DSM 3586 / NCPPB 528 / LMG 568 / P 25): ahcY (Q8PCH5)
- Xanthomonas citri pv. citri (strain 306): ahcY (Q8PP84)
- Xanthomonas euvesicatoria pv. vesicatoria (strain 85-10) (Xanthomonas campestris pv. vesicatoria): ahcY (Q3BXC6)
- Xanthomonas oryzae pv. oryzae (strain MAFF 311018): ahcY (Q2NZE3)
- Xanthomonas oryzae pv. oryzae (strain PXO99A): ahcY (B2SPN6)
- Xenopus laevis (African clawed frog): ahcy-a (P51893), ahcy-b (O93477)
- Xylella fastidiosa (strain 9a5c): ahcY (Q9PEJ1)
- Xylella fastidiosa (strain M12): ahcY (B0U232)
- Xylella fastidiosa (strain M23): ahcY (B2I7N4)
- Xylella fastidiosa (strain Temecula1 / ATCC 700964): ahcY (Q87EI8)
- Zymomonas mobilis subsp. mobilis (strain ATCC 31821 / ZM4 / CP4): ahcY (Q5NR48)

This is EC 3.13.2.1, adenosylhomocysteinase.
Other names: adenosylhomocysteine hydrolase; AdoHcyase; S-adenosylhomocysteinase; S-adenosylhomocysteine hydrolase; S-adenosylhomocysteine synthase; SAHase
Class: Hydrolases (EC 3.-.-.-) > Acting on carbon-sulfur bonds (EC 3.13.-.-) > Thioether and trialkylsulfonium hydrolases (EC 3.13.2.-)
Comments:
- The enzyme contains one tightly bound NAD(+) per subunit.
- This appears to bring about a transient oxidation at C-3' of the 5'-deoxyadenosine residue, thus labilizing the thioether bond, cf. EC 5.5.1.4.
- Formerly EC 3.3.1.1.
